Reaction: a 2-acyl-sn-glycero-3-phosphocholine + lipid IIB = lipid IIA + a 1-hexadecanoyl-2-acyl-sn-glycero-3-phosphocholine
Not balanced or not checked.

The same reaction in each source database:
- Rhea: lipid IIA + a 1-hexadecanoyl-2-acyl-sn-glycero-3-phosphocholine = lipid IIB + a 2-acyl-sn-glycero-3-phosphocholine

Names: lipid IVA palmitoyltransferase
EC numbers: 2.3.1.251 (lipid IVA palmitoyltransferase)
Source identifiers: Rhea 46872
MetaNetX MNXR168955
